Role of myosins I, II and VI in S
Myosins, an Underestimated Player in the Infectious Cycle of Pathogenic Bacteria. Margaux Pillon, et al. Int J Mol Sci. 2021 Jan;22(2):615. PMC7826972, Figure 4

Role of myosins I, II and VI in S. typhimurium invasion and intravacuolar replication in epithelial cells. S. typhimurium enters the intestinal epithelial cells by triggering membrane ruffling (in purple strips) and invagination (in red strips). Both mechanisms are facilitated by myosins whose activity is induced by Salmonella injected effector SopB (light blue). In the “ruffling-dependent entry”, the role of myosin VI is indirect as it facilitates the recruitment of PI(3)P under the phagocytic cup, which in turn activates signaling pathways leading to recruitment of cytoskeletal proteins. Myo1c would also promote “ruffling-dependent entry” by recruiting additional membrane from the exocyst complex to elongate membrane ruffles. In the invagination process, the SopB/Rho-Rho-kinase/myosin II pathway generates force under the bacterial entry site hence pulling the bacterium inside the host. Then, Salmonella effectors, SseF, SceG and SifA, and myosin II are required for optimal positioning of the Salmonella-containing vacuole (SCV) to the perinuclear region for Salmonella replication.

Automatic matches of the figure's words to Homo sapiens gene names (unchecked): MYO6, ROCK2, ROCK1, MYL9, MYO1C
